N6-methyl-lysine oxidase
EC 1.5.3.4
Class: Oxidoreductases > Acting on the CH-NH group of donors > With oxygen as acceptor
Systematic name: N6-methyl-L-lysine:oxygen oxidoreductase (demethylating)
Also called: epsilon-alkyl-L-lysine:oxygen oxidoreductase; N6-methyllysine oxidase; epsilon-N-methyllysine demethylase; epsilon-alkyllysinase; 6-N-methyl-L-lysine:oxygen oxidoreductase (demethylating)

Reaction
  N6-methyl-L-lysine + H2O + O2 = L-lysine + formaldehyde + H2O2

Reactions in KEGG
  N6-Methyl-L-lysine + H2O + Oxygen <=> L-Lysine + Formaldehyde + Hydrogen peroxide (R00612)

Substrates
  N6-methyl-L-lysine; H2O; O2

Products
  L-lysine; formaldehyde; H2O2

History
  EC 1.5.3.4 created 1972

References
  KIM S et al. EPSILON-ALKYLLYSINASE. PURIFICATION AND PROPERTIES OF THE ENZYME. J Biol Chem 239:3790-6 (1964) PMID:14257609
